Class: G protein-coupled receptor

Ligands:
1. Endogenous: LPA (agonist, full agonist; pEC50 7.9-8.3; mouse; PMID 18781939, 8922387, 20505096)
2. Approved drug: amitriptyline (antagonist; pIC50 6.2; human; PMID 32007501)
3. Approved drug: mianserin (antagonist; pIC50 7.0; human; PMID 32007501)
4. 2-oleoyl-LPA (agonist; pEC50 6.7; human; PMID 10922489)
5. CpX (agonist; pEC50 7.5; human; PMID 32409422)
6. CpX (agonist; pKi 7.3; human; PMID 32409422)
7. CpY (agonist; pKi 8.3; human; PMID 32409422)
8. CpY (agonist; pEC50 6.3; human; PMID 32409422)
9. NAEPA (agonist, partial agonist; pEC50 6.7; mouse; PMID 18781939)
10. T13 (agonist, partial agonist; pEC50 6.3; mouse; PMID 18781939, 20729877)
11. UCM-05194 (agonist; pEC50 6.6; human; PMID 31790581)
12. UCM-05194 (agonist; pKd 7.7; human; PMID 31790581)
13. alkyl OMPT (agonist; pEC50 6.1-6.2; human; PMID 16892372)
14. oleoyl-thiophosphate (agonist, partial agonist; pEC50 6.7; human; PMID 16033271)
15. oleoyl-thiophosphate (agonist, partial agonist; pEC50 6.7; mouse; PMID 20729877)
16. ACT-1016-0707 (antagonist; pIC50 8.5; human; PMID 38349250)
17. AM095 (antagonist, selective; pIC50 6.0-6.1; human; PMID 21159750)
18. AM095 (antagonist; pIC50 6.1; mouse; PMID 21159750)
19. AM966 (antagonist; pEC50 7.7; mouse; PMID 20649573)
20. AM966 (antagonist, selective; pIC50 6.7-7.8; human; PMID 21159750)
21. BMS-986020 (antagonist, selective; pIC50 8.9; human)
22. BMS-986278 (antagonist; pKB 8.2; human; PMID 34709814)
23. BrP-LPA (antagonist; pIC50 5.3; human; PMID 19509223)
24. BrP-LPA (antagonist; pKi 6.1; human; PMID 19509223)
25. Ki16425 (antagonist; pIC50 6.6-6.9; mouse; PMID 14500756)
26. ONO-3080573 (antagonist; pIC50 8.0; human; PMID 26091040)
27. ONO-7300243 (antagonist, selective; pIC50 6.8; human; PMID 27774128)
28. ONO-9780307 (antagonist; pIC50 7.6; human; PMID 26091040)
29. ONO-9910539 (antagonist; pIC50 7.7; human; PMID 26091040)
30. PIPE-791 (antagonist; pIC50 8.0; human; PMID 42370792)
31. SAR100842 (antagonist; pIC50 6.7-7.3; human; PMID 32627178)
32. VPC12249 (antagonist; pKi 5.2-6.9; mouse; PMID 11723223)
33. VPC32179 (antagonist; human; PMID 15125924)
34. VPC32183 (antagonist; pIC50 7.0; mouse; PMID 15125924)
35. VPC32183 (antagonist; pKi 7.8; human; PMID 15125924)
36. anti-BrP-LPA (antagonist; pKi 6.1; human; PMID 19509223)
37. anti-BrP-LPA (antagonist; pIC50 5.7; human; PMID 19509223)
38. dioctanoylglycerol pyrophosphate (antagonist, selective; pKi 5.2-5.2; human; PMID 18781939, 11562440)
39. syn-BrP-LPA (antagonist; pIC50 6.2; human; PMID 19509223)
40. syn-BrP-LPA (antagonist; pKi 6.6; human; PMID 19509223)

Target: LPA1 receptor
Family: Lysophospholipid (LPA) receptors
Genes: human LPAR1; mouse Lpar1; rat Lpar1